Organism: Shewanella baltica (strain OS155 / ATCC BAA-1091)

Member: Anhydro-N-acetylmuramic acid kinase, gene anmK (Sbal_1168), UniProt A3D1S4, EC 2.7.1.170
  1,6-anhydro-N-acetyl-beta-muramate + ATP + H2O = N-acetyl-D-muramate 6-phosphate + ADP + H(+) [RHEA:24952]
  Function: Catalyzes the specific phosphorylation of 1,6-anhydro-N-acetylmuramic acid (anhMurNAc) with the simultaneous cleavage of the 1,6-anhydro ring, generating MurNAc-6-P. Is required for the utilization of anhMurNAc either imported from the medium or derived from its own cell wall murein, and thus plays a role in cell wall recycling.
  Evidence for the pathway: by sequence model

Pathway: peptidoglycan recycling (cell wall biogenesis) in Shewanella baltica (strain OS155 / ATCC BAA-1091).
